Target: NOC3L
Organism: Homo sapiens
Identifier: Q8WTT2
Protein name: Nucleolar complex protein 3 homolog

Regulation collected from pathway and interaction resources:
HES1 (Transcription factor HES-1) represses transcription of NOC3L [ExTRI, SIGNOR; PMID 23611667]
STAT6 (Signal transducer and activator of transcription 6) regulates transcription of NOC3L [PAZAR; PMID 21828071]
Binding partners, no direction known: EIF2AK2 [HINT, InnateDB; PMID 21903422, 32707033]

Intercellular roles and location: intracellular